Organism: Anopheles gambiae (African malaria mosquito)

Member: Tryptophan 2,3-dioxygenase, gene AGAP002721, UniProt O77457, EC 1.13.11.11
  L-tryptophan + O2 = N-formyl-L-kynurenine [RHEA:24536]
  Cofactors: heme
  Evidence for the pathway: by sequence model

Pathway: ommochrome biosynthesis (pigment biosynthesis) in Anopheles gambiae (African malaria mosquito).
